Curated chemical-gene interactions, Comparative Toxicogenomics Database
Organism: organism not stated

The compound binds to protein:
- PPARG (PMID 22971837)

Compound: cannabigerol (MeSH C037036)
